Reaction: 5-hydroxy-L-tryptophan decarboxy-lyase
KEGG reaction R02701

Equation
5-Hydroxy-L-tryptophan <=> Serotonin + CO2

Compounds
* CO2 (C00011, CO2)
* 5-Hydroxy-L-tryptophan (C00643, C11H12N2O3)
* Serotonin (C00780, C10H12N2O)

Substrate-product pairs
* 5-Hydroxy-L-tryptophan / Serotonin (RC00299)

Pathways
* Tryptophan metabolism (map00380)
* Metabolic pathways (map01100)

Modules
* Melatonin biosynthesis, animals, tryptophan => serotonin => melatonin (M00037)

Enzymes
* aromatic-L-amino-acid decarboxylase (EC 4.1.1.28)

Orthologs
* aromatic-L-amino-acid/L-tryptophan decarboxylase (DDC, TDC, K01593): human DDC; Arabidopsis AAS

Cross-references
* RHEA: 18536
